MNXR129867: propionyl-CoA carboxylase

Reaction: hydrogencarbonate (MNXM1094693) + butanoyl-CoA (MNXM1104300) + ATP (MNXM3) = (S)-2-Ethyl-3-oxopropanoyl-CoA (MNXM165357) + ADP (MNXM40333) + phosphate (MNXM9)
Not balanced or not checked.
Compounds:
- hydrogencarbonate (MNXM1094693; chebi:17544), CHO3, charge -1, SMILES [H]OC(=O)[O-]
- butanoyl-CoA (MNXM1104300; chebi:57371), C25H38N7O17P3S, charge -4, SMILES CCCC(=O)SCCNC(=O)CCNC(=O)[C@H](O)C(C)(C)COP(=O)([O-])OP(=O)([O-])OC[C@H]1O[C@@H](N2C=NC3=C2N=CN=C3N)[C@H](O)[C@@H]1OP(=O)([O-])[O-]
- ATP (MNXM3; chebi:30616), C10H12N5O13P3, charge -4, SMILES NC1=NC=NC2=C1N=CN2[C@@H]1O[C@H](COP(=O)([O-])OP(=O)([O-])OP(=O)([O-])[O-])[C@@H](O)[C@H]1O
- (S)-2-Ethyl-3-oxopropanoyl-CoA (MNXM165357; sabiorkM:25551)
- ADP (MNXM40333; chebi:456216), C10H12N5O10P2, charge -3, SMILES NC1=NC=NC2=C1N=CN2[C@@H]1O[C@H](COP(=O)([O-])OP(=O)([O-])[O-])[C@@H](O)[C@H]1O
- phosphate (MNXM9; chebi:43474), HO4P, charge -2, SMILES [H]OP(=O)([O-])[O-]
EC numbers: 6.4.1.3 (propionyl-CoA carboxylase)

The same reaction in each source database:
- SABIO-RK 10601: ATP + Hydrogencarbonate + Butanoyl-CoA = ADP + Phosphate + (S)-2-Ethyl-3-oxopropanoyl-CoA
